Organism: Gillisella ampelina (strain ATCC BAA-846 / DSM 112012 / S4) (Agrobacterium vitis)

Sub-pathway: sulfite from sulfate
Step 1 of 3: Sulfate adenylyltransferase subunit 2, gene cysD (Avi_1120), UniProt B9JT86, EC 2.7.7.4
  sulfate + ATP + H(+) = adenosine 5'-phosphosulfate + diphosphate [RHEA:18133]
  Evidence for the pathway: by sequence model

Pathway: hydrogen sulfide biosynthesis (sulfur metabolism) in Gillisella ampelina (strain ATCC BAA-846 / DSM 112012 / S4) (Agrobacterium vitis).
